RHEA:23372: UDP-N-acetylmuramate--L-alanine ligase (part 3 of 3)

- Pseudomonas aeruginosa (strain LESB58): murC, UDP-N-acetylmuramate--L-alanine ligase (B7UZI9; by sequence model)
- Pseudomonas aeruginosa (strain UCBPP-PA14): murC, UDP-N-acetylmuramate--L-alanine ligase (Q02H29; by sequence model)
- Pseudomonas entomophila (strain DSM 28517 / CCUG 61470 / CECT 7985 / L48): murC, UDP-N-acetylmuramate--L-alanine ligase (Q1I5B9; by sequence model)
- Pseudomonas fluorescens (strain ATCC BAA-477 / NRRL B-23932 / Pf-5): murC, UDP-N-acetylmuramate--L-alanine ligase (Q4K6J4; by sequence model)
- Pseudomonas fluorescens (strain Pf0-1): murC, UDP-N-acetylmuramate--L-alanine ligase (Q3K745; by sequence model)
- Pseudomonas fluorescens (strain SBW25): murC, UDP-N-acetylmuramate--L-alanine ligase (C3KCT1; by sequence model)
- Pseudomonas paraeruginosa (strain DSM 24068 / PA7) (Pseudomonas aeruginosa (strain PA7)): murC, UDP-N-acetylmuramate--L-alanine ligase (A6VB84; by sequence model)
- Pseudomonas putida (strain ATCC 47054 / DSM 6125 / CFBP 8728 / NCIMB 11950 / KT2440): murC, UDP-N-acetylmuramate--L-alanine ligase (Q88N75; by sequence model)
- Pseudomonas putida (strain ATCC 700007 / DSM 6899 / JCM 31910 / BCRC 17059 / LMG 24140 / F1): murC, UDP-N-acetylmuramate--L-alanine ligase (A5W8P9; by sequence model)
- Pseudomonas putida (strain GB-1): murC, UDP-N-acetylmuramate--L-alanine ligase (B0KFS5; by sequence model)
- Pseudomonas putida (strain W619): murC, UDP-N-acetylmuramate--L-alanine ligase (B1J3L3; by sequence model)
- Pseudomonas savastanoi pv. phaseolicola (strain 1448A / Race 6) (Pseudomonas syringae pv. phaseolicola (strain 1448A / Race 6)): murC, UDP-N-acetylmuramate--L-alanine ligase (Q48EF9; by sequence model)
- Pseudomonas syringae pv. syringae (strain B728a): murC, UDP-N-acetylmuramate--L-alanine ligase (Q4ZNZ1; by sequence model)
- Pseudomonas syringae pv. tomato (strain ATCC BAA-871 / DC3000): murC, UDP-N-acetylmuramate--L-alanine ligase (Q87WY6; by sequence model)
- Pseudothermotoga lettingae (strain ATCC BAA-301 / DSM 14385 / NBRC 107922 / TMO) (Thermotoga lettingae): murC, UDP-N-acetylmuramate--L-alanine ligase (A8F4X2; by sequence model)
- Psychrobacter arcticus (strain DSM 17307 / VKM B-2377 / 273-4): murC, UDP-N-acetylmuramate--L-alanine ligase (Q4FQW0; by sequence model)
- Psychrobacter cryohalolentis (strain ATCC BAA-1226 / DSM 17306 / VKM B-2378 / K5): murC, UDP-N-acetylmuramate--L-alanine ligase (Q1Q945; by sequence model)
- Psychrobacter sp. (strain PRwf-1): murC, UDP-N-acetylmuramate--L-alanine ligase (A5WCT9; by sequence model)
- Psychromonas ingrahamii (strain DSM 17664 / CCUG 51855 / 37): murC, UDP-N-acetylmuramate--L-alanine ligase (A1SU20; by sequence model)
- Ralstonia nicotianae (strain ATCC BAA-1114 / GMI1000) (Ralstonia solanacearum): murC, UDP-N-acetylmuramate--L-alanine ligase (Q8XVI8; by sequence model)
- Ralstonia pickettii (strain 12J): murC, UDP-N-acetylmuramate--L-alanine ligase (B2UCX6; by sequence model)
- Renibacterium salmoninarum (strain ATCC 33209 / DSM 20767 / JCM 11484 / NBRC 15589 / NCIMB 2235): murC, UDP-N-acetylmuramate--L-alanine ligase (A9WRD7; by sequence model)
- Rhizobium etli (strain ATCC 51251 / DSM 11541 / JCM 21823 / NBRC 15573 / CFN 42): murC, UDP-N-acetylmuramate--L-alanine ligase (Q2K6C2; by sequence model)
- Rhizobium johnstonii (strain DSM 114642 / LMG 32736 / 3841) (Rhizobium leguminosarum bv. viciae): murC, UDP-N-acetylmuramate--L-alanine ligase (Q1ME34; by sequence model)
- Rhizobium meliloti (strain 1021) (Ensifer meliloti) (Sinorhizobium meliloti): murC, UDP-N-acetylmuramate--L-alanine ligase (Q92NM0; by sequence model)
- Rhizorhabdus wittichii (strain DSM 6014 / CCUG 31198 / JCM 15750 / NBRC 105917 / EY 4224 / RW1) (Sphingomonas wittichii): murC, UDP-N-acetylmuramate--L-alanine ligase (A5VDC5; by sequence model)
- Rhodococcus erythropolis (strain PR4 / NBRC 100887): murC, UDP-N-acetylmuramate--L-alanine ligase (C1A0X4; by sequence model)
- Rhodococcus jostii (strain RHA1): murC, UDP-N-acetylmuramate--L-alanine ligase (Q0SHS2; by sequence model)
- Rhodococcus opacus (strain B4): murC, UDP-N-acetylmuramate--L-alanine ligase (C1AU54; by sequence model)
- Rhodopseudomonas palustris (strain ATCC BAA-98 / CGA009): murC, UDP-N-acetylmuramate--L-alanine ligase (P61682; by sequence model)
- Rhodopseudomonas palustris (strain BisA53): murC, UDP-N-acetylmuramate--L-alanine ligase (Q07PT2; by sequence model)
- Rhodopseudomonas palustris (strain BisB18): murC, UDP-N-acetylmuramate--L-alanine ligase (Q211T9; by sequence model)
- Rhodopseudomonas palustris (strain BisB5): murC, UDP-N-acetylmuramate--L-alanine ligase (Q133X2; by sequence model)
- Rhodopseudomonas palustris (strain HaA2): murC, UDP-N-acetylmuramate--L-alanine ligase (Q2IYK6; by sequence model)
- Rhodopseudomonas palustris (strain TIE-1): murC, UDP-N-acetylmuramate--L-alanine ligase (B3QFN0; by sequence model)
- Rhodospirillum centenum (strain ATCC 51521 / SW): murC, UDP-N-acetylmuramate--L-alanine ligase (B6IRG1; by sequence model)
- Rhodospirillum rubrum (strain ATCC 11170 / ATH 1.1.1 / DSM 467 / LMG 4362 / NCIMB 8255 / S1): murC, UDP-N-acetylmuramate--L-alanine ligase (Q2RVU5; by sequence model)
- Rickettsia africae (strain ESF-5): murC, UDP-N-acetylmuramate--L-alanine ligase (C3PMU4; by sequence model)
- Rickettsia akari (strain Hartford): murC, UDP-N-acetylmuramate--L-alanine ligase (A8GMP6; by sequence model)
- Rickettsia bellii (strain OSU 85-389): murC, UDP-N-acetylmuramate--L-alanine ligase (A8GW94; by sequence model)
- Rickettsia bellii (strain RML369-C): murC, UDP-N-acetylmuramate--L-alanine ligase (Q1RHX0; by sequence model)
- Rickettsia canadensis (strain McKiel): murC, UDP-N-acetylmuramate--L-alanine ligase (A8EXZ6; by sequence model)
- Rickettsia conorii (strain ATCC VR-613 / Malish 7): murC, UDP-N-acetylmuramate--L-alanine ligase (Q92IT9; by sequence model)
- Rickettsia felis (strain ATCC VR-1525 / URRWXCal2) (Rickettsia azadi): murC, UDP-N-acetylmuramate--L-alanine ligase (Q4UKN9; by sequence model)
- Rickettsia massiliae (strain Mtu5): murC, UDP-N-acetylmuramate--L-alanine ligase (A8F108; by sequence model)
- Rickettsia peacockii (strain Rustic): murC, UDP-N-acetylmuramate--L-alanine ligase (C4K124; by sequence model)
- Rickettsia prowazekii (strain Madrid E): murC, UDP-N-acetylmuramate--L-alanine ligase (Q9ZDS8; by sequence model)
- Rickettsia rickettsii (strain Iowa): murC, UDP-N-acetylmuramate--L-alanine ligase (B0BWS0; by sequence model)
- Rickettsia rickettsii (strain Sheila Smith): murC, UDP-N-acetylmuramate--L-alanine ligase (A8GRB9; by sequence model)
- Rickettsia typhi (strain ATCC VR-144 / Wilmington): murC, UDP-N-acetylmuramate--L-alanine ligase (Q68XC2; by sequence model)
- Roseiflexus castenholzii (strain DSM 13941 / HLO8): murC, UDP-N-acetylmuramate--L-alanine ligase (A7NI92; by sequence model)
- Roseiflexus sp. (strain RS-1): murC, UDP-N-acetylmuramate--L-alanine ligase (A5UZT9; by sequence model)
- Roseobacter denitrificans (strain ATCC 33942 / OCh 114) (Erythrobacter sp. (strain OCh 114)) (Roseobacter denitrificans): murC, UDP-N-acetylmuramate--L-alanine ligase (Q163J1; by sequence model)
- Rubrobacter xylanophilus (strain DSM 9941 / JCM 11954 / NBRC 16129 / PRD-1): murC, UDP-N-acetylmuramate--L-alanine ligase (Q1AVX4; by sequence model)
- Ruegeria pomeroyi (strain ATCC 700808 / DSM 15171 / DSS-3) (Silicibacter pomeroyi): murC, UDP-N-acetylmuramate--L-alanine ligase (Q5LU62; by sequence model)
- Ruegeria sp. (strain TM1040) (Silicibacter sp.): murC, UDP-N-acetylmuramate--L-alanine ligase (Q1GIV0; by sequence model)
- Ruthia magnifica subsp. Calyptogena magnifica: murC, UDP-N-acetylmuramate--L-alanine ligase (A1AX27; by sequence model)
- Saccharophagus degradans (strain 2-40 / ATCC 43961 / DSM 17024): murC, UDP-N-acetylmuramate--L-alanine ligase (Q21MG8; by sequence model)
- Saccharopolyspora erythraea (strain ATCC 11635 / DSM 40517 / JCM 4748 / NBRC 13426 / NCIMB 8594 / NRRL 2338): murC, UDP-N-acetylmuramate--L-alanine ligase (A4FLV9; by sequence model)
- Salinibacter ruber (strain DSM 13855 / M31): murC, UDP-N-acetylmuramate--L-alanine ligase (Q2S527; by sequence model)
- Salinispora arenicola (strain CNS-205): murC, UDP-N-acetylmuramate--L-alanine ligase (A8LX80; by sequence model)
- Salinispora tropica (strain ATCC BAA-916 / DSM 44818 / JCM 13857 / NBRC 105044 / CNB-440): murC, UDP-N-acetylmuramate--L-alanine ligase (A4X9R5; by sequence model)
- Salmonella agona (strain SL483): murC, UDP-N-acetylmuramate--L-alanine ligase (B5F7W5; by sequence model)
- Salmonella arizonae (strain ATCC BAA-731 / CDC346-86 / RSK2980): murC, UDP-N-acetylmuramate--L-alanine ligase (A9MQC1; by sequence model)
- Salmonella choleraesuis (strain SC-B67): murC, UDP-N-acetylmuramate--L-alanine ligase (Q57TC9; by sequence model)
- Salmonella dublin (strain CT_02021853): murC, UDP-N-acetylmuramate--L-alanine ligase (B5FI73; by sequence model)
- Salmonella enteritidis PT4 (strain P125109): murC, UDP-N-acetylmuramate--L-alanine ligase (B5R2M5; by sequence model)
- Salmonella gallinarum (strain 287/91 / NCTC 13346): murC, UDP-N-acetylmuramate--L-alanine ligase (B5RH65; by sequence model)
- Salmonella heidelberg (strain SL476): murC, UDP-N-acetylmuramate--L-alanine ligase (B4TJ88; by sequence model)
- Salmonella newport (strain SL254): murC, UDP-N-acetylmuramate--L-alanine ligase (B4SU51; by sequence model)
- Salmonella paratyphi A (strain AKU_12601): murC, UDP-N-acetylmuramate--L-alanine ligase (B5BLC3; by sequence model)
- Salmonella paratyphi A (strain ATCC 9150 / SARB42): murC, UDP-N-acetylmuramate--L-alanine ligase (Q5PDC7; by sequence model)
- Salmonella paratyphi B (strain ATCC BAA-1250 / SPB7): murC, UDP-N-acetylmuramate--L-alanine ligase (A9MZM0; by sequence model)
- Salmonella paratyphi C (strain RKS4594): murC, UDP-N-acetylmuramate--L-alanine ligase (C0Q5I7; by sequence model)
- Salmonella schwarzengrund (strain CVM19633): murC, UDP-N-acetylmuramate--L-alanine ligase (B4TXH9; by sequence model)
- Salmonella typhi: murC, UDP-N-acetylmuramate--L-alanine ligase (Q8Z9G8; by sequence model)
- Salmonella typhimurium (strain LT2 / SGSC1412 / ATCC 700720): murC, UDP-N-acetylmuramate--L-alanine ligase (Q8ZRU2; by sequence model)
- Serratia proteamaculans (strain 568): murC, UDP-N-acetylmuramate--L-alanine ligase (A8G9S8; by sequence model)
- Shewanella amazonensis (strain ATCC BAA-1098 / SB2B): murC, UDP-N-acetylmuramate--L-alanine ligase (A1S2G0; by sequence model)
- Shewanella baltica (strain OS155 / ATCC BAA-1091): murC, UDP-N-acetylmuramate--L-alanine ligase (A3CZM2; by sequence model)
- Shewanella baltica (strain OS185): murC, UDP-N-acetylmuramate--L-alanine ligase (A6WID2; by sequence model)
- Shewanella baltica (strain OS195): murC, UDP-N-acetylmuramate--L-alanine ligase (A9KY30; by sequence model)
- Shewanella baltica (strain OS223): murC, UDP-N-acetylmuramate--L-alanine ligase (B8E699; by sequence model)
- Shewanella denitrificans (strain OS217 / ATCC BAA-1090 / DSM 15013): murC, UDP-N-acetylmuramate--L-alanine ligase (Q12SC5; by sequence model)
- Shewanella frigidimarina (strain NCIMB 400): murC, UDP-N-acetylmuramate--L-alanine ligase (Q07WI6; by sequence model)
- Shewanella halifaxensis (strain HAW-EB4): murC, UDP-N-acetylmuramate--L-alanine ligase (B0TQN8; by sequence model)
- Shewanella loihica (strain ATCC BAA-1088 / PV-4): murC, UDP-N-acetylmuramate--L-alanine ligase (A3QIM0; by sequence model)
- Shewanella oneidensis (strain ATCC 700550 / JCM 31522 / CIP 106686 / LMG 19005 / NCIMB 14063 / MR-1): murC, UDP-N-acetylmuramate--L-alanine ligase (Q8E9P8; by sequence model)
- Shewanella pealeana (strain ATCC 700345 / ANG-SQ1): murC, UDP-N-acetylmuramate--L-alanine ligase (A8H983; by sequence model)
- Shewanella piezotolerans (strain WP3 / JCM 13877): murC, UDP-N-acetylmuramate--L-alanine ligase (B8CNL2; by sequence model)
- Shewanella putrefaciens (strain CN-32 / ATCC BAA-453): murC, UDP-N-acetylmuramate--L-alanine ligase (A4Y2N7; by sequence model)
- Shewanella sediminis (strain HAW-EB3): murC, UDP-N-acetylmuramate--L-alanine ligase (A8FQA1; by sequence model)
- Shewanella sp. (strain ANA-3): murC, UDP-N-acetylmuramate--L-alanine ligase (A0L1P1; by sequence model)
- Shewanella sp. (strain MR-4): murC, UDP-N-acetylmuramate--L-alanine ligase (Q0HE84; by sequence model)
- Shewanella sp. (strain MR-7): murC, UDP-N-acetylmuramate--L-alanine ligase (Q0HZR5; by sequence model)
- Shewanella sp. (strain W3-18-1): murC, UDP-N-acetylmuramate--L-alanine ligase (A1REZ7; by sequence model)
- Shewanella violacea (strain JCM 10179 / CIP 106290 / LMG 19151 / DSS12): murC, UDP-N-acetylmuramate--L-alanine ligase (Q9F1M9; by sequence model)
- Shewanella woodyi (strain ATCC 51908 / MS32): murC, UDP-N-acetylmuramate--L-alanine ligase (B1KKX6; by sequence model)
- Shigella boydii serotype 18 (strain CDC 3083-94 / BS512): murC, UDP-N-acetylmuramate--L-alanine ligase (B2U296; by sequence model)
- Shigella boydii serotype 4 (strain Sb227): murC, UDP-N-acetylmuramate--L-alanine ligase (Q326E4; by sequence model)
- Shigella dysenteriae serotype 1 (strain Sd197): murC, UDP-N-acetylmuramate--L-alanine ligase (Q32K01; by sequence model)
- Shigella flexneri: murC, UDP-N-acetylmuramate--L-alanine ligase (Q83MF8; by sequence model)
- Shigella flexneri serotype 5b (strain 8401): murC, UDP-N-acetylmuramate--L-alanine ligase (Q0T8A6; by sequence model)
- Shigella sonnei (strain Ss046): murC, UDP-N-acetylmuramate--L-alanine ligase (Q3Z5R8; by sequence model)
- Shouchella clausii (strain KSM-K16) (Alkalihalobacillus clausii): murC, UDP-N-acetylmuramate--L-alanine ligase (Q5WEA8; by sequence model)
- Sinorhizobium fredii (strain NBRC 101917 / NGR234): murC, UDP-N-acetylmuramate--L-alanine ligase (C3MEM8; by sequence model)
- Sinorhizobium medicae (strain WSM419) (Ensifer medicae): murC, UDP-N-acetylmuramate--L-alanine ligase (A6UB84; by sequence model)
- Sodalis glossinidius (strain morsitans): murC, UDP-N-acetylmuramate--L-alanine ligase (Q2NVV0; by sequence model)
- Solibacter usitatus (strain Ellin6076): murC, UDP-N-acetylmuramate--L-alanine ligase (Q01Q49; by sequence model)
- Solidesulfovibrio magneticus (strain ATCC 700980 / DSM 13731 / RS-1) (Desulfovibrio magneticus): murC, UDP-N-acetylmuramate--L-alanine ligase (C4XK68; by sequence model)
- Sorangium cellulosum (strain So ce56) (Polyangium cellulosum (strain So ce56)): murC, UDP-N-acetylmuramate--L-alanine ligase (A9FI59; by sequence model)
- Sphingopyxis alaskensis (strain DSM 13593 / LMG 18877 / RB2256) (Sphingomonas alaskensis): murC, UDP-N-acetylmuramate--L-alanine ligase (Q1GRY0; by sequence model)
- Staphylococcus aureus: murC, UDP-N-acetylmuramate--L-alanine ligase (O31211; by sequence model)
- Staphylococcus aureus (strain COL): murC, UDP-N-acetylmuramate--L-alanine ligase (Q5HF34; by sequence model)
- Staphylococcus aureus (strain JH1): murC, UDP-N-acetylmuramate--L-alanine ligase (A6U2K6; by sequence model)
- Staphylococcus aureus (strain JH9): murC, UDP-N-acetylmuramate--L-alanine ligase (A5ITR2; by sequence model)
- Staphylococcus aureus (strain MRSA252): murC, UDP-N-acetylmuramate--L-alanine ligase (Q6GFW8; by sequence model)
- Staphylococcus aureus (strain MSSA476): murC, UDP-N-acetylmuramate--L-alanine ligase (Q6G8I7; by sequence model)
- Staphylococcus aureus (strain MW2): murC, UDP-N-acetylmuramate--L-alanine ligase (P65476; by sequence model)
- Staphylococcus aureus (strain Mu3 / ATCC 700698): murC, UDP-N-acetylmuramate--L-alanine ligase (A7X3H5; by sequence model)
- Staphylococcus aureus (strain Mu50 / ATCC 700699): murC, UDP-N-acetylmuramate--L-alanine ligase (P65474; by sequence model)
- Staphylococcus aureus (strain N315): murC, UDP-N-acetylmuramate--L-alanine ligase (P65475; by sequence model)
- Staphylococcus aureus (strain Newman): murC, UDP-N-acetylmuramate--L-alanine ligase (A6QHS3; by sequence model)
- Staphylococcus aureus (strain USA300 / TCH1516): murC, UDP-N-acetylmuramate--L-alanine ligase (A8Z4G7; by sequence model)
- Staphylococcus aureus (strain USA300): murC, UDP-N-acetylmuramate--L-alanine ligase (Q2FFZ8; by sequence model)
- Staphylococcus carnosus (strain TM300): murC, UDP-N-acetylmuramate--L-alanine ligase (B9DN57; by sequence model)
- Staphylococcus epidermidis (strain ATCC 12228 / FDA PCI 1200): murC, UDP-N-acetylmuramate--L-alanine ligase (Q8CS47; by sequence model)
- Staphylococcus epidermidis (strain ATCC 35984 / DSM 28319 / BCRC 17069 / CCUG 31568 / BM 3577 / RP62A): murC, UDP-N-acetylmuramate--L-alanine ligase (Q5HNG9; by sequence model)
- Staphylococcus haemolyticus (strain JCSC1435): murC, UDP-N-acetylmuramate--L-alanine ligase (Q4L784; by sequence model)
- Staphylococcus saprophyticus subsp. saprophyticus (strain ATCC 15305 / DSM 20229 / NCIMB 8711 / NCTC 7292 / S-41): murC, UDP-N-acetylmuramate--L-alanine ligase (Q49YH1; by sequence model)
- Stenotrophomonas maltophilia (strain K279a): murC, UDP-N-acetylmuramate--L-alanine ligase (B2FNN8; by sequence model)
- Stenotrophomonas maltophilia (strain R551-3): murC, UDP-N-acetylmuramate--L-alanine ligase (B4SJX6; by sequence model)
- Streptococcus agalactiae serotype III (strain NEM316): murC, UDP-N-acetylmuramate--L-alanine ligase (Q8E3U2; by sequence model)
- Streptococcus agalactiae serotype Ia (strain ATCC 27591 / A909 / CDC SS700): murC, UDP-N-acetylmuramate--L-alanine ligase (Q3JZS0; by sequence model)
- Streptococcus agalactiae serotype V (strain ATCC BAA-611 / 2603 V/R): murC, UDP-N-acetylmuramate--L-alanine ligase (Q8DY77; by sequence model)
- Streptococcus equi subsp. equi (strain 4047): murC, UDP-N-acetylmuramate--L-alanine ligase (C0M809; by sequence model)
- Streptococcus equi subsp. zooepidemicus (strain H70): murC, UDP-N-acetylmuramate--L-alanine ligase (C0MGF5; by sequence model)
- Streptococcus equi subsp. zooepidemicus (strain MGCS10565): murC, UDP-N-acetylmuramate--L-alanine ligase (B4U4S2; by sequence model)
- Streptococcus gordonii (strain Challis / ATCC 35105 / BCRC 15272 / CH1 / DL1 / V288): murC, UDP-N-acetylmuramate--L-alanine ligase (A8AVM1; by sequence model)
- Streptococcus mutans serotype c (strain ATCC 700610 / UA159): murC, UDP-N-acetylmuramate--L-alanine ligase (Q8DSP4; by sequence model)
- Streptococcus pneumoniae (strain 70585): murC, UDP-N-acetylmuramate--L-alanine ligase (C1C8B2; by sequence model)
- Streptococcus pneumoniae (strain ATCC 700669 / Spain 23F-1): murC, UDP-N-acetylmuramate--L-alanine ligase (B8ZLC2; by sequence model)
- Streptococcus pneumoniae (strain ATCC BAA-255 / R6): murC, UDP-N-acetylmuramate--L-alanine ligase (Q8DP40; by sequence model)
- Streptococcus pneumoniae (strain CGSP14): murC, UDP-N-acetylmuramate--L-alanine ligase (B2IQY8; by sequence model)
- Streptococcus pneumoniae (strain Hungary19A-6): murC, UDP-N-acetylmuramate--L-alanine ligase (B1ICU3; by sequence model)
- Streptococcus pneumoniae (strain JJA): murC, UDP-N-acetylmuramate--L-alanine ligase (C1CFA5; by sequence model)
- Streptococcus pneumoniae (strain P1031): murC, UDP-N-acetylmuramate--L-alanine ligase (C1CLL9; by sequence model)
- Streptococcus pneumoniae (strain Taiwan19F-14): murC, UDP-N-acetylmuramate--L-alanine ligase (C1CSE1; by sequence model)
- Streptococcus pneumoniae serotype 19F (strain G54): murC, UDP-N-acetylmuramate--L-alanine ligase (B5E685; by sequence model)
- Streptococcus pneumoniae serotype 2 (strain D39 / NCTC 7466): murC, UDP-N-acetylmuramate--L-alanine ligase (Q04HS5; by sequence model)
- Streptococcus pneumoniae serotype 4 (strain ATCC BAA-334 / TIGR4): murC, UDP-N-acetylmuramate--L-alanine ligase (Q97PS8; by sequence model)
- Streptococcus pyogenes serotype M1: murC, UDP-N-acetylmuramate--L-alanine ligase (Q9A1C7; by sequence model)
- Streptococcus pyogenes serotype M12 (strain MGAS2096): murC, UDP-N-acetylmuramate--L-alanine ligase (Q1JDE8; by sequence model)
- Streptococcus pyogenes serotype M12 (strain MGAS9429): murC, UDP-N-acetylmuramate--L-alanine ligase (Q1JNC1; by sequence model)
- Streptococcus pyogenes serotype M18 (strain MGAS8232): murC, UDP-N-acetylmuramate--L-alanine ligase (Q8P2E1; by sequence model)
- Streptococcus pyogenes serotype M2 (strain MGAS10270): murC, UDP-N-acetylmuramate--L-alanine ligase (Q1JIH1; by sequence model)
- Streptococcus pyogenes serotype M28 (strain MGAS6180): murC, UDP-N-acetylmuramate--L-alanine ligase (Q48V60; by sequence model)
- Streptococcus pyogenes serotype M3 (strain ATCC BAA-595 / MGAS315): murC, UDP-N-acetylmuramate--L-alanine ligase (P0DC50; by sequence model)
- Streptococcus pyogenes serotype M3 (strain SSI-1): murC, UDP-N-acetylmuramate--L-alanine ligase (P0DC51; by sequence model)
- Streptococcus pyogenes serotype M4 (strain MGAS10750): murC, UDP-N-acetylmuramate--L-alanine ligase (Q1J8C6; by sequence model)
- Streptococcus pyogenes serotype M49 (strain NZ131): murC, UDP-N-acetylmuramate--L-alanine ligase (B5XJW3; by sequence model)
- Streptococcus pyogenes serotype M5 (strain Manfredo): murC, UDP-N-acetylmuramate--L-alanine ligase (A2RGA7; by sequence model)
- Streptococcus pyogenes serotype M6 (strain ATCC BAA-946 / MGAS10394): murC, UDP-N-acetylmuramate--L-alanine ligase (Q5XDR0; by sequence model)
- Streptococcus sanguinis (strain SK36): murC, UDP-N-acetylmuramate--L-alanine ligase (A3CPS7; by sequence model)
- Streptococcus suis (strain 05ZYH33): murC, UDP-N-acetylmuramate--L-alanine ligase (A4VX47; by sequence model)
- Streptococcus suis (strain 98HAH33): murC, UDP-N-acetylmuramate--L-alanine ligase (A4W3F1; by sequence model)
- Streptococcus thermophilus (strain ATCC BAA-250 / LMG 18311): murC, UDP-N-acetylmuramate--L-alanine ligase (Q5M641; by sequence model)
- Streptococcus thermophilus (strain ATCC BAA-491 / LMD-9): murC, UDP-N-acetylmuramate--L-alanine ligase (Q03MH6; by sequence model)
- Streptococcus thermophilus (strain CNRZ 1066): murC, UDP-N-acetylmuramate--L-alanine ligase (Q5M1J9; by sequence model)
- Streptomyces avermitilis (strain ATCC 31267 / DSM 46492 / JCM 5070 / NBRC 14893 / NCIMB 12804 / NRRL 8165 / MA-4680): murC, UDP-N-acetylmuramate--L-alanine ligase (Q82L07; by sequence model)
- Streptomyces coelicolor (strain ATCC BAA-471 / A3(2) / M145): murC, UDP-N-acetylmuramate--L-alanine ligase (Q9X827; by sequence model)
- Streptomyces griseus subsp. griseus (strain JCM 4626 / CBS 651.72 / NBRC 13350 / KCC S-0626 / ISP 5235): murC, UDP-N-acetylmuramate--L-alanine ligase (B1VWF9; by sequence model)
- Stutzerimonas stutzeri (strain A1501) (Pseudomonas stutzeri): murC, UDP-N-acetylmuramate--L-alanine ligase (A4VIH9; by sequence model)
- Sulfurihydrogenibium sp. (strain YO3AOP1): murC, UDP-N-acetylmuramate--L-alanine ligase (B2VA52; by sequence model)
- Symbiobacterium thermophilum (strain DSM 24528 / JCM 14929 / IAM 14863 / T): murC, UDP-N-acetylmuramate--L-alanine ligase (Q67K97; by sequence model)
- Synechococcus elongatus (strain ATCC 33912 / PCC 7942 / FACHB-805) (Anacystis nidulans R2): murC, UDP-N-acetylmuramate--L-alanine ligase (P95836)
- Synechococcus sp. (strain ATCC 27144 / PCC 6301 / SAUG 1402/1) (Anacystis nidulans): murC, UDP-N-acetylmuramate--L-alanine ligase (Q5MZI0; by sequence model)
- Synechococcus sp. (strain CC9311): murC, UDP-N-acetylmuramate--L-alanine ligase (Q0IE55; by sequence model)
- Synechococcus sp. (strain CC9605): murC, UDP-N-acetylmuramate--L-alanine ligase (Q3ANM4; by sequence model)
- Synechococcus sp. (strain CC9902): murC, UDP-N-acetylmuramate--L-alanine ligase (Q3B0X8; by sequence model)
- Synechococcus sp. (strain JA-2-3B'a(2-13)) (Cyanobacteria bacterium Yellowstone B-Prime): murC, UDP-N-acetylmuramate--L-alanine ligase (Q2JL88; by sequence model)
- Synechococcus sp. (strain JA-3-3Ab) (Cyanobacteria bacterium Yellowstone A-Prime): murC, UDP-N-acetylmuramate--L-alanine ligase (Q2JTH3; by sequence model)
- Synechococcus sp. (strain RCC307): murC, UDP-N-acetylmuramate--L-alanine ligase (A5GPX1; by sequence model)
- Synechococcus sp. (strain WH7803): murC, UDP-N-acetylmuramate--L-alanine ligase (A5GHN9; by sequence model)
- Synechocystis sp. (strain ATCC 27184 / PCC 6803 / Kazusa): murC, UDP-N-acetylmuramate--L-alanine ligase (P74528; by sequence model)
- Syntrophobacter fumaroxidans (strain DSM 10017 / MPOB): murC, UDP-N-acetylmuramate--L-alanine ligase (A0LNY9; by sequence model)
- Syntrophomonas wolfei subsp. wolfei (strain DSM 2245B / Goettingen): murC, UDP-N-acetylmuramate--L-alanine ligase (Q0AYQ7; by sequence model)
- Syntrophotalea carbinolica (strain DSM 2380 / NBRC 103641 / GraBd1) (Pelobacter carbinolicus): murC, UDP-N-acetylmuramate--L-alanine ligase (Q3A2G7; by sequence model)
- Syntrophus aciditrophicus (strain SB): murC, UDP-N-acetylmuramate--L-alanine ligase (Q2LR47; by sequence model)
- Teredinibacter turnerae (strain ATCC 39867 / T7901): murC, UDP-N-acetylmuramate--L-alanine ligase (C5BP33; by sequence model)
- Thermobifida fusca (strain YX): murC, UDP-N-acetylmuramate--L-alanine ligase (Q47QW8; by sequence model)
- Thermosynechococcus vestitus (strain NIES-2133 / IAM M-273 / BP-1): murC, UDP-N-acetylmuramate--L-alanine ligase (Q8DLV5; by sequence model)
- Thermotoga maritima (strain ATCC 43589 / DSM 3109 / JCM 10099 / NBRC 100826 / MSB8): murC, UDP-N-acetylmuramate--L-alanine ligase (Q9WY73)
- Thermotoga neapolitana (strain ATCC 49049 / DSM 4359 / NBRC 107923 / NS-E): murC, UDP-N-acetylmuramate--L-alanine ligase (B9K6P8; by sequence model)
- Thermotoga petrophila (strain ATCC BAA-488 / DSM 13995 / JCM 10881 / RKU-1): murC, UDP-N-acetylmuramate--L-alanine ligase (A5IKJ0; by sequence model)
- Thermotoga sp. (strain RQ2): murC, UDP-N-acetylmuramate--L-alanine ligase (B1L9S2; by sequence model)
- Thiobacillus denitrificans (strain ATCC 25259 / T1): murC, UDP-N-acetylmuramate--L-alanine ligase (Q3SMH2; by sequence model)
- Tolumonas auensis (strain DSM 9187 / NBRC 110442 / TA 4): murC, UDP-N-acetylmuramate--L-alanine ligase (C4LA26; by sequence model)
- Treponema pallidum (strain DSM 117211 / Nichols): murC, UDP-N-acetylmuramate--L-alanine ligase (O83361; by sequence model)
- Treponema pallidum subsp. pallidum (strain SS14): murC, UDP-N-acetylmuramate--L-alanine ligase (B2S2T8; by sequence model)
- Trichlorobacter lovleyi (strain ATCC BAA-1151 / DSM 17278 / SZ) (Geobacter lovleyi): murC, UDP-N-acetylmuramate--L-alanine ligase (B3E3Y1; by sequence model)
- Trichodesmium erythraeum (strain IMS101): murC, UDP-N-acetylmuramate--L-alanine ligase (Q10XH7; by sequence model)
- Trichormus variabilis (strain ATCC 29413 / PCC 7937) (Anabaena variabilis): murC, UDP-N-acetylmuramate--L-alanine ligase (Q3MAP8; by sequence model)
- Variovorax paradoxus (strain S110): murC, UDP-N-acetylmuramate--L-alanine ligase (C5CNF5; by sequence model)
- Verminephrobacter eiseniae (strain EF01-2): murC, UDP-N-acetylmuramate--L-alanine ligase (A1WRL2; by sequence model)
- Vesicomyosocius okutanii subsp. Calyptogena okutanii (strain HA): murC, UDP-N-acetylmuramate--L-alanine ligase (A5CW53; by sequence model)
- Vibrio atlanticus (strain LGP32) (Vibrio splendidus (strain Mel32)): murC, UDP-N-acetylmuramate--L-alanine ligase (B7VJ04; by sequence model)
- Vibrio campbellii (strain ATCC BAA-1116): murC, UDP-N-acetylmuramate--L-alanine ligase (A7MXR2; by sequence model)
- Vibrio cholerae serotype O1 (strain ATCC 39315 / El Tor Inaba N16961): murC, UDP-N-acetylmuramate--L-alanine ligase (Q9KPG8; by sequence model)
- Vibrio cholerae serotype O1 (strain ATCC 39541 / Classical Ogawa 395 / O395): murC, UDP-N-acetylmuramate--L-alanine ligase (A5F5M8; by sequence model)
- Vibrio parahaemolyticus serotype O3:K6 (strain RIMD 2210633): murC, UDP-N-acetylmuramate--L-alanine ligase (Q87SG3; by sequence model)
- Vibrio vulnificus (strain CMCP6): murC, UDP-N-acetylmuramate--L-alanine ligase (Q8DEL1; by sequence model)
- Vibrio vulnificus (strain YJ016): murC, UDP-N-acetylmuramate--L-alanine ligase (Q7MNV0; by sequence model)
- Wigglesworthia glossinidia brevipalpis: murC, UDP-N-acetylmuramate--L-alanine ligase (Q8D2Z7; by sequence model)
- Wolbachia pipientis wMel: murC, UDP-N-acetylmuramate--L-alanine ligase (P61683; by sequence model)
- Wolbachia sp. subsp. Brugia malayi (strain TRS): murC, UDP-N-acetylmuramate--L-alanine ligase (Q5GTG5; by sequence model)
- Wolbachia sp. subsp. Drosophila simulans (strain wRi): murC, UDP-N-acetylmuramate--L-alanine ligase (C0R5N3; by sequence model)
- Xanthobacter versatilis: murC, UDP-N-acetylmuramate--L-alanine ligase (A7IEJ8; by sequence model)
- Xanthomonas campestris pv. campestris (strain 8004): murC, UDP-N-acetylmuramate--L-alanine ligase (Q4UQX1; by sequence model)
- Xanthomonas campestris pv. campestris (strain ATCC 33913 / DSM 3586 / NCPPB 528 / LMG 568 / P 25): murC, UDP-N-acetylmuramate--L-alanine ligase (Q8PCJ9; by sequence model)
- Xanthomonas campestris pv. campestris (strain B100): murC, UDP-N-acetylmuramate--L-alanine ligase (B0RVA4; by sequence model)
- Xanthomonas citri pv. citri (strain 306): murC, UDP-N-acetylmuramate--L-alanine ligase (Q8PPA7; by sequence model)
- Xanthomonas euvesicatoria pv. vesicatoria (strain 85-10) (Xanthomonas campestris pv. vesicatoria): murC, UDP-N-acetylmuramate--L-alanine ligase (Q3BXF1; by sequence model)
- Xanthomonas oryzae pv. oryzae (strain KACC10331 / KXO85): murC, UDP-N-acetylmuramate--L-alanine ligase (Q5GW42; by sequence model)
- Xanthomonas oryzae pv. oryzae (strain MAFF 311018): murC, UDP-N-acetylmuramate--L-alanine ligase (Q2NZB9; by sequence model)
- Xanthomonas oryzae pv. oryzae (strain PXO99A): murC, UDP-N-acetylmuramate--L-alanine ligase (B2SNZ4; by sequence model)
- Xylella fastidiosa (strain 9a5c): murC, UDP-N-acetylmuramate--L-alanine ligase (Q9PF80; by sequence model)
- Xylella fastidiosa (strain M12): murC, UDP-N-acetylmuramate--L-alanine ligase (B0U4Z6; by sequence model)
- Xylella fastidiosa (strain M23): murC, UDP-N-acetylmuramate--L-alanine ligase (B2I9B2; by sequence model)
- Xylella fastidiosa (strain Temecula1 / ATCC 700964): murC, UDP-N-acetylmuramate--L-alanine ligase (Q87AG0; by sequence model)
- Yersinia enterocolitica serotype O:8 / biotype 1B (strain NCTC 13174 / 8081): murC, UDP-N-acetylmuramate--L-alanine ligase (A1JJJ4; by sequence model)
- Yersinia pestis: murC, UDP-N-acetylmuramate--L-alanine ligase (Q8ZIE8; by sequence model)
- Yersinia pestis (strain Pestoides F): murC, UDP-N-acetylmuramate--L-alanine ligase (A4TQ82; by sequence model)
- Yersinia pestis bv. Antiqua (strain Antiqua): murC, UDP-N-acetylmuramate--L-alanine ligase (Q1C215; by sequence model)
- Yersinia pestis bv. Antiqua (strain Nepal516): murC, UDP-N-acetylmuramate--L-alanine ligase (Q1CMM6; by sequence model)
- Yersinia pseudotuberculosis serotype I (strain IP32953): murC, UDP-N-acetylmuramate--L-alanine ligase (Q66EK4; by sequence model)
- Yersinia pseudotuberculosis serotype O:1b (strain IP 31758): murC, UDP-N-acetylmuramate--L-alanine ligase (A7FM65; by sequence model)
- Zymomonas mobilis subsp. mobilis (strain ATCC 31821 / ZM4 / CP4): murC, UDP-N-acetylmuramate--L-alanine ligase (Q9RNM7; by sequence model)

Literature: PMID:11699883, PMID:8634271, PMID:14213349
